Curated chemical-gene interactions, Comparative Toxicogenomics Database
Organism: Gallus gallus

Effects on cell and tissue processes:
- [[Sodium Selenite results in increased abundance of Selenium] which affects amino acid metabolic process] which results in increased abundance of the compound, in Ovum (PMID 36435000)
- [Thiram affects amino acid metabolic process] which results in decreased abundance of the compound, in Heart (PMID 36288636)

Compound: Leucine (MeSH D007930)
